Organism: Streptococcus pneumoniae (strain ATCC BAA-255 / R6)

Sub-pathway: sn-glycerol 3-phosphate from glycerol
Step 1 of 1: Glycerol kinase, gene glpK (spr1991), UniProt P63743, EC 2.7.1.30
  glycerol + ATP = sn-glycerol 3-phosphate + ADP + H(+) [RHEA:21644]
  Regulation: Activated by phosphorylation and inhibited by fructose 1,6-bisphosphate (FBP).
  Evidence for the pathway: by sequence model

Pathway: glycerol degradation via glycerol kinase pathway (polyol metabolism) in Streptococcus pneumoniae (strain ATCC BAA-255 / R6).
